# PsrA - Burkholderia

Organism: Burkholderia
Source: RegPrecise 3
Regulator type: Transcription factor
Regulation mode: repressor
Genomes: Burkholderia mallei ATCC 23344 (7 genes); Burkholderia xenovorans LB400 (11 genes); Burkholderia vietnamiensis G4 (6 genes); Burkholderia pseudomallei K96243 (7 genes); Burkholderia cepacia AMMD (7 genes); Burkholderia phymatum STM815 (11 genes); Burkholderia sp. 383 (7 genes); Burkholderia glumae BGR1 (7 genes)
Most common sites: GATCAAACGCGGGTATGATG, ATGAAAACGGCTGTTTCAAT, TATCAAACGCGGGTATGATG, AAAAAAACGGTCGTTTCAAA, ATAAAAACAGCCGTTTGAAT, GATCAAACGGGGTTATGATG

Regulated gene orthologs, most conserved first:
- fabH (3-oxoacyl-[acyl-carrier-protein] synthase, KASIII (EC 2.3.1.41)): 8 of 8 genomes (BMA0530, Bxe_A1072, Bcep1808_1040, BPSL2442, Bamb_0997, Bphy_0828, Bcep18194_A4233, bglu_1g09510)
- fabD (Malonyl CoA-acyl carrier protein transacylase (EC 2.3.1.39)): 8 of 8 genomes (BMA0531, Bxe_A1073, Bcep1808_1041, BPSL2441, Bamb_0998, Bphy_0829, Bcep18194_A4234, bglu_1g09520)
- fabG (3-oxoacyl-[acyl-carrier protein] reductase (EC 1.1.1.100)): 8 of 8 genomes (BMA0532, Bxe_A1074, Bcep1808_1042, BPSL2440, Bamb_0999, Bphy_0830, Bcep18194_A4235, bglu_1g09530)
- acpP (Acyl carrier protein): 8 of 8 genomes (BMA0533, Bxe_A1075, Bcep1808_1043, BPSL2439, Bamb_1000, Bphy_0831, Bcep18194_A4236, bglu_1g09540)
- fabF (3-oxoacyl-[acyl-carrier-protein] synthase, KASII (EC 2.3.1.41)): 8 of 8 genomes (BMA0534, Bxe_A1076, Bcep1808_1044, BPSL2438, Bamb_1001, Bphy_0832, Bcep18194_A4237, bglu_1g09550)
- psrA (Transcriptional regulator for fatty acid degradation PsrA, TetR family): 8 of 8 genomes (BMA1275, Bxe_A2773, Bcep1808_1501, BPSL1882, Bamb_1417, Bphy_1699, Bcep18194_A4675, bglu_1g19670)
- fadD (Long-chain-fatty-acid--CoA ligase (EC 6.2.1.3)): 7 of 8 genomes (BMA1276, Bxe_A2778, BPSL1883, Bamb_1416, Bphy_1704, Bcep18194_A4674, bglu_1g19680)
- fadE (Acyl-CoA dehydrogenase, short-chain specific (EC 1.3.99.2)): 2 of 8 genomes (Bxe_A2774, Bphy_1700)
- fadA (3-ketoacyl-CoA thiolase (EC 2.3.1.16) @ Acetyl-CoA acetyltransferase (EC 2.3.1.9)): 2 of 8 genomes (Bxe_A2777, Bphy_1703)

Biological process: Fatty acid degradation
Effector: Oleate
Regulator family: TetR
